AURKB (aurora kinase B)
Homo sapiens, PhosphoSitePlus regulatory sites

Protein type: EC 2.7.11.1; KINASE; Kinase, protein; Protein kinase, Other; Protein kinase, Ser/Thr (non-receptor)
UniProt: Q96GD4

Modified sites with a known effect (13):
- K56 ubiquitylation: PTAAPGQkVMENSSG | function: ubiquitination; intracellular localization | note: localization in prometaphase cells | PMID 26766443
- T73 phosphorylation: DILTRHFtIDDFEIG | function: protein stabilization | process: cell cycle regulation; carcinogenesis, induced; cell growth, induced | PMID 34301793
- K85 sumoylation: EIGRPLGkGKFGNVY | domain Pkinase | function: phosphorylation; enzymatic activity, induced | note: induces phosphorylation at T232 | PMID 21554500
- K85 ubiquitylation: EIGRPLGkGKFGNVY | domain Pkinase | function: intracellular localization; enzymatic activity, induced | note: localization of TbRI in the midbody during cell division | PMID 35853811
- K87 sumoylation: GRPLGKGkFGNVYLA | domain Pkinase | function: phosphorylation; enzymatic activity, induced | note: induces phosphorylation at T232 | PMID 21554500
- K87 ubiquitylation: GRPLGKGkFGNVYLA | domain Pkinase | function: intracellular localization; enzymatic activity, induced | note: localization of TbRI in the midbody during cell division | PMID 35853811
- K202 sumoylation: KVIHRDIkPENLLLG | domain Pkinase | function: phosphorylation; enzymatic activity, induced | note: induces phosphorylation at T232 | PMID 21554500
- K202 ubiquitylation: KVIHRDIkPENLLLG | domain Pkinase | function: molecular association, regulation; enzymatic activity, induced | process: cell cycle regulation | note: formation of CPC complex, required for proper mitotic progression, critical site for cell survival | PMID 36473924
- K215 acetylation: LGLKGELkIADFGWS | domain Pkinase | function: molecular association, regulation; phosphorylation; enzymatic activity, induced | process: cell cycle regulation | protein binding: PPP2CA (disrupted) | PMID 26829474
- S227 phosphorylation: GWSVHAPsLRRKTMC | domain Pkinase | function: molecular association, regulation; intracellular localization; protein conformation; phosphorylation | process: cell cycle regulation | protein binding: 14-3-3 zeta (disrupted) | note: C1A and C1B domains are necessary for localization, and inter-C1 domain (IC1D) domains for retention at the midbody, S350 dephosphorylation is necessary for 14-3-3 complex assembly, and for Aurora B S227 phosphorylation at the midbody | PMID 28004745; 32170202; 34143863
- T232 phosphorylation: APSLRRKtMCGTLDY | domain Pkinase | function: intracellular localization; phosphorylation; enzymatic activity, induced | process: cell cycle regulation; carcinogenesis, induced; cytoskeletal reorganization | protein binding: INCENP (induced) | PMID 14722118; 19203582; 20171103; 24344188; 26829474; 27557660; 28004745; 31819079; 32170202; 35301407
- T236 phosphorylation: RRKTMCGtLDYLPPE | domain Pkinase | function: protein conformation; phosphorylation; enzymatic activity, induced | process: cell cycle regulation; cytoskeletal reorganization | note: primes autophosphorylation of itself and phosphorylation of Hec1; required for spindle assembly checkpoint | PMID 31819079; 34635673
- S331 phosphorylation: HPWVRANsRRVLPPS | function: molecular association, regulation; intracellular localization; enzymatic activity, induced | process: cell cycle regulation; chromatin organization, altered; cytoskeletal reorganization | protein binding: Survivin (induced) | PMID 22024163; 24344188; 24798733; 33355621
